Wing imaginal disc
The wing imaginal disc. Bipin Kumar Tripathi, et al. Genetics. 2022 Apr;220(4):iyac020. PMC8982031, F4

Early wing disc patterning. Schematics of wing discs illustrating key early steps in patterning. a) Expression of En in the posterior of the wing disc creates distinct anterior and posterior compartments. En represses expression of the Hh pathway transcription factor Ci. Ci directly and indirectly represses Hh, restricting Hh expression to posterior cells. The complementary expression of Ci and Hh limits Hh to signaling to anterior cells, where it induces transcription of Dpp. b) The wing disc is subdivided into appendage-body wall regions by the differential expression of Wg in ventral cells and Vn in dorsal cells, which mutually antagonize each other. Vn promotes notum fate by activating expression of Iro-C genes, while Wg promotes wing fate by promoting expression of Vg and suppressing expression of Tsh. c) Expression of Ap in the dorsal half of the wing disc creates distinct dorsal and ventral compartments. Ap regulates activation of Notch (N) along the D–V boundary by promoting transcription of Fng and Ser in dorsal cells. Notch activation along the D–V boundary leads to upregulation of Vg, from its boundary enhancer, as well, in the future wing region, Wg. d) Schematic cross-section illustrating subdivision of the wing disc into DP and PE cell layers. Expression of Vn, Wg, and Lines promotes DP fate and repress PE fate and Bowl.
